Regulator: DAPK3
Type: protein
Organism: Homo sapiens
Identifier: O43293
Protein name: Death-associated protein kinase 3

Targets:
1. DAPK3 stabilizes CDKN1A by phosphorylation at Thr145. PMID 15001356
2. DAPK3 up-regulates DAPK3 by phosphorylation at Thr265, Thr180, Thr225, Ser311, Thr306, Thr299. PMID 15611134
3. DAPK3 stabilizes MDM2 by phosphorylation at Ser166. PMID 15001356
4. DAPK3 up-regulates MYL12B by phosphorylation at Ser20, Thr19. PMID 1178183, PMID 12429016
5. DAPK3 up-regulates MYL9 by phosphorylation at Thr19, Ser20. PMID 19851336
6. DAPK3 up-regulates RPL13A by phosphorylation at Ser77. PMID 18995835
7. DAPK3 up-regulates the activity of STAT3 by phosphorylation at Ser727. PMID 16219639
8. DAPK3 up-regulates TP53 by phosphorylation at Ser20. PMID 17339337
9. DAPK3 down-regulates the activity of PPP1R12A by phosphorylation. PMID 20130087